Reaction: UDP-N-acetyl-alpha-D-mannosamine + H2O = UDP + aldehydo-N-acetyl-D-mannosamine + H(+)
Mass and charge balanced.

The same reaction in each source database:
- SABIO-RK: UDP + N-Acetyl-D-mannosamine = H2O + UDP-N-acetyl-D-mannosamine

Names: UDP-N-acetylglucosamine 2-epimerase (non-hydrolyzing)
EC numbers: 5.1.3.14 (UDP-N-acetylglucosamine 2-epimerase (non-hydrolyzing))
Source identifiers: SABIO-RK 2599
MetaNetX MNXR152325
